L-valine biosynthesis in Anaeromyxobacter sp. (strain K)

Class: Amino-acid biosynthesis

Sub-pathway: L-valine from pyruvate
Step 2 of 4: Ketol-acid reductoisomerase (NADP(+)), gene ilvC (AnaeK_1902), UniProt B4UAN4, EC 1.1.1.86
  (2R)-2,3-dihydroxy-3-methylbutanoate + NADP(+) = (2S)-2-acetolactate + NADPH + H(+) [RHEA:22068]
  (2R,3R)-2,3-dihydroxy-3-methylpentanoate + NADP(+) = (S)-2-ethyl-2-hydroxy-3-oxobutanoate + NADPH + H(+) [RHEA:13493]
  Cofactors: Mg(2+)
  Evidence for the pathway: by sequence model
Step 3 of 4: Dihydroxy-acid dehydratase, gene ilvD (AnaeK_4240), UniProt B4UI29, EC 4.2.1.9
  (2R)-2,3-dihydroxy-3-methylbutanoate => 3-methyl-2-oxobutanoate + H2O [RHEA:24809]
  (2R,3R)-2,3-dihydroxy-3-methylpentanoate => (S)-3-methyl-2-oxopentanoate + H2O [RHEA:27694]
  Cofactors: [2Fe-2S] cluster, Mg(2+)
  Evidence for the pathway: by sequence model
